Ccnt2 (MGI:MGI:1920199)
GO-CAM causal activity model. Organism: Mus musculus.

Other statements:
- Ccnt2 (located in nucleus) [PMID 16109376]